Relations of Homo sapiens EGLN1 in Comparative Toxicogenomics Database, through Pathway Commons
This database curates links between chemicals and genes. Its gene-to-gene pairs are inferred by rule, often only because both genes are linked to the same chemical, so the cited papers may not show a direct effect.

EGLN1 changes the state of HIF1A [PMID 11292861, 11292862, 11595184, 11598268, 12351678, 12615973 and 13 more].
EGLN1 controls expression of CA9 [PMID 24403227]; EGLN3 [PMID 24403227]; HIF1A [PMID 21134392]; VEGFA [PMID 21134392].
EGLN1 has its expression controlled by IL15 [PMID 27129235]; PKM [PMID 22245592]; TGFB1 [PMID 21134392].
EGLN1 has its state changed by ABCB1 [PMID 25728017, 28903495]; ALAD [PMID 16341691, 19515364, 20510440, 28903495, 30025905, 30081045]; ALDH2 [PMID 28212632, 28903495]; B2M [PMID 16649251, 16841247]; BACH1 [PMID 28903495, 36096218]; CP [PMID 16649251, 20801540]; FTH1 [PMID 16649251]; FTL [PMID 16649251, 16822677]; FTMT [PMID 16649251, 21616139]; FXN [PMID 16120311, 16649251]; GCLM [PMID 25728017, 28903495]; GSTT1 [PMID 25728017, 28903495]; HAMP [PMID 16460831, 16648237, 16649251]; HECTD4 [PMID 28212632, 28903495]; HFE [PMID 10085150, 12393473, 16649251, 16823846, 16841247, 16877869 and 3 more]; HMOX1 [PMID 15602829, 16649251, 19136476]; MT2A [PMID 16649251, 21328412, 22005883, 28903495]; MYL2 [PMID 28212632, 28903495]; NGB [PMID 16649251, 19154338]; SLC11A2 [PMID 12220667, 12388109, 16039939, 16649251, 16841247, 22666436 and 3 more]; SLC39A8 [PMID 16649251, 22898811]; SLC4A7 [PMID 17687451, 28903495]; SOD1 [PMID 16272461, 16649251]; SOD2 [PMID 16649251, 18760346]; STIM1 [PMID 24953315, 28903495].
EGLN1 has its state changed by TF [PMID 2308257, 8782865, 11335103, 16649251, 16988841]; TFRC [PMID 16649251, 17091493, 17101452, 24964743, 34648132]; TMPRSS6 [PMID 16649251, 19820698, 19820699]; TNF [PMID 16649251, 16793930]; TRPC1 [PMID 24953315, 28903495]; VDR [PMID 19515364, 20692022, 23433214, 28903495].
EGLN1 is affected by (+)-catechin [PMID 24763279]; 1,10-phenanthroline [PMID 19502547]; 2,3,7,8-tetrachlorodibenzodioxine [PMID 18072750]; 5-chloro-7-iodoquinolin-8-ol [PMID 19502547]; CGP 52608 [PMID 28238834]; Copper [PMID 30911355]; FR900359 [PMID 37730182]; FREE Fe; Iron; Lactic Acid [PMID 30851411]; N,N,N',N'-tetrakis(2-pyridylmethyl)ethylenediamine [PMID 16579968, 16973622]; Resveratrol [PMID 22245592]; Zinc deficiency [PMID 16579968, 18316168]; all-trans-retinoic acid [PMID 23724009, 33167477]; alpha-naphthoflavone [PMID 18072750]; andrographolide [PMID 21134392, 27297870]; aristolochic acid A [PMID 33212167]; atrazine [PMID 22378314]; azaspiracid [PMID 28939011]; benzo[a]pyrene [PMID 27901495]; benzo[a]pyrene diol epoxide I [PMID 19150397]; bilirubin IXalpha [PMID 20196124]; caffeine [PMID 35688186]; calcitriol [PMID 16002434]; chelator [PMID 30911355].
EGLN1 is affected by cisplatin [PMID 27392435]; cobalt atom [PMID 32827984]; cobalt dichloride [PMID 15695372, 19502547, 22202117, 22245592, 24386269]; cobalt(2+) sulfate [PMID 19502547]; copper(II) sulfate [PMID 19549813]; cyclosporin A [PMID 25562108]; desferrioxamine B [PMID 22245592]; dicrotophos [PMID 28302478]; dinophysistoxin 1 [PMID 28939011]; dioxygen [PMID 14686790, 18072750, 19502547, 20042640, 20880076, 21106446 and 4 more]; entinostat [PMID 27188386]; ethanol [PMID 23378141]; ethyl methanesulfonate [PMID 23649840]; formaldehyde [PMID 23649840]; iron(2+) sulfate (anhydrous) [PMID 16649251]; ivermectin [PMID 32959892]; lead(0) [PMID 28903495]; methyl methanesulfonate [PMID 23649840]; methylmercury chloride [PMID 28001369]; minocycline [PMID 24292262]; motexafin gadolinium [PMID 16357179]; myricetin [PMID 22245592]; nickel dichloride [PMID 12729255, 12839937, 16649251, 17312168]; okadaic acid [PMID 28939011]; paracetamol [PMID 21420995].
EGLN1 is affected by quercetin [PMID 22245592]; sunitinib [PMID 31533062]; thimerosal [PMID 27188386]; torcetrapib [PMID 23228038]; tunicamycin [PMID 29453283]; urethane [PMID 28818685]; valproic acid [PMID 21427059, 23179753, 25979313, 27188386]; vorinostat [PMID 27188386]; zinc acetate [PMID 16357179]; zinc dichloride [PMID 16579968, 22202117]; zinc sulfate [PMID 16330358].
EGLN1 is in a complex with RORA.